ADRB1-SSTR5 complex
Homo sapiens, CORUM

In HEK-293 cells cotransfected with human-somatostatin receptor 5 (hSSTR5) and beta1-adrenergic receptor (beta1AR). hSSTR5/beta1ARR exists as heterodimers in basal conditions which was further enhanced upon synergistic activation of both receptors. Activation of either beta1AR or hSSTR5 displayed dissociation of heterodimerization. In cotransfectants, beta1AR effect on cAMP was predominant; however, blocking beta1AR with antagonist resulted in 60% inhibition of forskolin-stimulated cAMP in the presence of hSSTR5 agonists. cAMP/PKA pathway in cotransfected cells was regulated in receptor-specific manner, in contrast, the status of pERK1/2 and pPI3K/AKT was predominantly regulated by hSSTR5 (PMID: 21238583).

Functions: G protein-coupled receptor signaling pathway; somatostatin signaling pathway; regulation of cAMP-mediated signaling; regulation of phosphatidylinositol 3-kinase/protein kinase B signal transduction; regulation of ERK1 and ERK2 cascade; adrenergic receptor signaling pathway
Cell line: HEK-293 cells
Purification: coimmunoprecipitation
Reference: PMID 21238583

Subunits (2):
- ADRB1 (adrenoceptor beta 1): Beta-1 adrenergic receptor
- SSTR5 (somatostatin receptor 5): Somatostatin receptor type 5
